Pathway: tetrahydrofolate interconversion
Organism: Methylobacterium sp. (strain 4-46)

Class: One-carbon metabolism

Member: Formate--tetrahydrofolate ligase, gene fhs (M446_3236), UniProt B0UQF5, EC 6.3.4.3
  (6S)-5,6,7,8-tetrahydrofolate + formate + ATP = (6R)-10-formyltetrahydrofolate + ADP + phosphate [RHEA:20221]
  Evidence for the pathway: by sequence model
Member: Serine hydroxymethyltransferase, gene glyA (M446_3104), UniProt B0UML5, EC 2.1.2.1
  (6R)-5,10-methylene-5,6,7,8-tetrahydrofolate + glycine + H2O = (6S)-5,6,7,8-tetrahydrofolate + L-serine [RHEA:15481]
  Cofactors: pyridoxal 5'-phosphate
  Location: Cytoplasm
  Function: Catalyzes the reversible interconversion of serine and glycine with tetrahydrofolate (THF) serving as the one-carbon carrier. This reaction serves as the major source of one-carbon groups required for the biosynthesis of purines, thymidylate, methionine, and other important biomolecules. Also exhibits THF-independent aldolase activity toward beta-hydroxyamino acids, producing glycine and aldehydes, via a retro-aldol mechanism.
  Evidence for the pathway: by sequence model
